Organism: Homo sapiens

Receptors in cell-cell communication lists:
- NEGR1 (Neuronal growth regulator 1): listed by Cellinker (via LIANA), NicheNet v2
- NTM (Neurotrimin): listed by Cellinker (via LIANA), NicheNet v2
- [this ligand] (Opioid-binding protein/cell adhesion molecule): listed by NicheNet v2

Ligand: OPCML
Protein name: Opioid-binding protein/cell adhesion molecule